a [reduced DsbC protein] (cpd48994) in ModelSEED biochemistry

formula C10H15N4O4R4S2, charge 1; SMILES *[NH2+][C@@H](CS)C(=O)N[C@@H](*)C(=O)N[C@@H](*)C(=O)N[C@@H](CS)C(*)=O

MetaCyc a-reduced-DsbC-protein

Formed in:
- a reduced thioredoxin 1 [inside] + an [oxidized DsbC protein] [outside] <=> an oxidized thioredoxin 1 [inside] + a [reduced DsbC protein] [outside] (rxn57340)
- a [reduced DsbD protein] [inside] + an [oxidized DsbC protein] [outside] <=> a [reduced DsbC protein] [outside] + an [oxidized DsbD protein] [inside] (rxn57342)
Consumed in:
- Proteins-with-incorrect-disulfides + a [reduced DsbC protein] <=> Protein-Red-Disulfides + an [oxidized DsbC protein] (rxn57382)